Drug: Potassium glucaldrate (USAN/INN)
KEGG drug D05579
Also called: Aciquel (TN)

Properties
Formula: C6H10O7. K. Al. 2H2O. 2OH
Exact mass: 330.0145
Mol weight: 330.26

Efficacy
Antacid

Class
Gastrointestinal agent
DG01975  Agents for peptic ulcer
DG01954  Antacid

Classification
Drug groups > Gastrointestinal agent > DG01975  Agents for peptic ulcer > DG01954  Antacid

Cross-references
CAS: 23835-15-6
PubChem: 47207243
LigandBox: D05579
